SHE (Src homology 2 domain containing E)
Signalling relations curated in SPIKE. Organism: Homo sapiens.

- Upstream: ABL1 regulates (effect not stated) SHE by phosphorylation [Oda 1997, PMID 9315092] [Colicelli 2010, PMID 20841568]